# C1b-C1x:O1a+*-*+N1x:C1c-C1y; C1b-C1z:*+*-N1x+O2x:C1b+C1c-C1x+C1y; C1x-C1y:*-O2x:C1x+C1y-C1x+C1y
KEGG reaction class RC02258 (atom-type changes at the reaction centre, the different atoms and the matched atoms)

Substrate-product pairs
Solasodine / Cholest-5-ene-3beta,26-diol

Reactions
Cholest-5-ene-3beta,26-diol <=> Solasodine (R08506)
